Curated chemical-gene interactions, Comparative Toxicogenomics Database
Organism: Didelphidae

Interactions in context:
- the compound inhibits the reaction [Neomycin results in increased phosphorylation of and results in increased activity of AKT1 protein] (PMID 15800129)

Compound: 1-(6-((3-methoxyestra-1,3,5(10)-trien-17-yl)amino)hexyl)-1H-pyrrole-2,5-dione (MeSH C060229)
